Target: FAU+RPS10+RPS11+RPS12+RPS13+RPS14+RPS15+RPS15A+RPS16+RPS17+RPS18+RPS19+RPS2+RPS20+RPS21+RPS23+RPS24+RPS25+RPS26+RPS27+RPS27A+RPS27L+RPS28+RPS29+RPS3+RPS3A+RPS4X+RPS4Y1+RPS4Y2+RPS5+RPS6+RPS7+RPS8+RPS9+RPSA
Organism: Homo sapiens
Identifier: complex of P08708_P08865_P15880_P22090_P23396_P25398_P39019_P42677_P46781_P46782_P46783_P60866_P61247_P62081_P62241_P62244_P62249_P62263_P62266_P62269_P62273_P62277_P62280_P62701_P62753_P62841_P62847_P62851_P62854_P62857_P62861_P62979_P63220_Q71UM5_Q8TD47

Regulation collected from pathway and interaction resources:
1. EIF1 (Eukaryotic translation initiation factor 1) activates FAU+RPS10+RPS11+RPS12+RPS13+RPS14+RPS15+RPS15A+RPS16+RPS17+RPS18+RPS19+RPS2+RPS20+RPS21+RPS23+RPS24+RPS25+RPS26+RPS27+RPS27A+RPS27L+RPS28+RPS29+RPS3+RPS3A+RPS4X+RPS4Y1+RPS4Y2+RPS5+RPS6+RPS7+RPS8+RPS9+RPSA [SIGNOR; PMID 20921384]
2. EIF1B (Eukaryotic translation initiation factor 1b) activates FAU+RPS10+RPS11+RPS12+RPS13+RPS14+RPS15+RPS15A+RPS16+RPS17+RPS18+RPS19+RPS2+RPS20+RPS21+RPS23+RPS24+RPS25+RPS26+RPS27+RPS27A+RPS27L+RPS28+RPS29+RPS3+RPS3A+RPS4X+RPS4Y1+RPS4Y2+RPS5+RPS6+RPS7+RPS8+RPS9+RPSA [SIGNOR; PMID 20921384]
3. EIF3A+EIF3B+EIF3C+EIF3D+EIF3E+EIF3F+EIF3G+EIF3H+EIF3I+EIF3J+EIF3K+EIF3L+EIF3M complex activates FAU+RPS10+RPS11+RPS12+RPS13+RPS14+RPS15+RPS15A+RPS16+RPS17+RPS18+RPS19+RPS2+RPS20+RPS21+RPS23+RPS24+RPS25+RPS26+RPS27+RPS27A+RPS27L+RPS28+RPS29+RPS3+RPS3A+RPS4X+RPS4Y1+RPS4Y2+RPS5+RPS6+RPS7+RPS8+RPS9+RPSA [SIGNOR; PMID 16920360]
4. EIF5B (Eukaryotic translation initiation factor 5B) inhibits FAU+RPS10+RPS11+RPS12+RPS13+RPS14+RPS15+RPS15A+RPS16+RPS17+RPS18+RPS19+RPS2+RPS20+RPS21+RPS23+RPS24+RPS25+RPS26+RPS27+RPS27A+RPS27L+RPS28+RPS29+RPS3+RPS3A+RPS4X+RPS4Y1+RPS4Y2+RPS5+RPS6+RPS7+RPS8+RPS9+RPSA [SIGNOR; PMID 30211544]

Intercellular roles and location: intracellular